Possible Homo sapiens genes, matched automatically to the figure's text: IL12RB1, STAT3, EGF, HBEGF, CISH, STAT5A, PTK2B, HDAC1, CCR7, ITGA4, STARD4, NSDHL, CCND1, PPARA, JAZF1, PPARG, MECR

Caption: Strain-specific host gene networks activated in Mtb-infected BMM. Significantly differentially expressed host genes upon infection by CDC1551 or HN878 of BMM at 6 and 24 hpi were used to construct strain-specific networks by IPA. (A) Early immune activation network (EIAN); genes in this network were significantly up-regulated only in CDC1551 infected BMM at 6 hours. (B) Insignificant expression of EIAN genes during HN878 infection of BMM at 6 hours. (C and D) A subset of lipid metabolism pathway genes significantly activated only in HN878 infected BMM at 24 hours. (D) The majority of genes in the lipid metabolism pathway were not significantly expressed during CDC1551 infection of BMM at 24 hours. Up-regulated genes are marked red and down-regulated genes are marked green with their absolute level of expression under respective gene symbols (also described in Additional file ). Solid lines indicate direct interaction and broken lines represent indirect interaction between the genes in the network.
Paper: Strain specific transcriptional response in Mycobacterium tuberculosis infected macrophages. Mi-Sun Koo, et al. Cell Commun Signal. 2012;10:2-2. PMC3317440, Figure 2
Pathway figure: Strain-specific host gene networks activated in Mtb-infected BMM
